Drug: Dibrompropamidine isetionate
KEGG drug D07813
Also called: Brolene (TN)

Properties:
Formula: C17H18Br2N4O2. (C2H6O4S)2
Exact mass: 719.9770
Mol weight: 722.43

Efficacy:
Antiseptic (topical)

Classification:
Anatomical Therapeutic Chemical (ATC) classification > D DERMATOLOGICALS > D08 ANTISEPTICS AND DISINFECTANTS > D08A ANTISEPTICS AND DISINFECTANTS > D08AC Biguanides and amidines > D08AC01 Dibrompropamidine
Anatomical Therapeutic Chemical (ATC) classification > S SENSORY ORGANS > S01 OPHTHALMOLOGICALS > S01A ANTIINFECTIVES > S01AX Other antiinfectives > S01AX14 Dibrompropamidine

Comment:
Amidines
ATC code: D08AC01 S01AX14
Chemical structure group: DG00423

Cross-references:
CAS: 614-87-9
PubChem: 96024510
LigandBox: D07813
NIKKAJI: J244.679K J263.254C
